Edetic Acid
Telescopium telescopium, Comparative Toxicogenomics Database, MeSH D004492

Effects on cell and tissue processes:
- Edetic Acid results in decreased xenobiotic metabolic process, in Bodily Secretions (PMID 26034680)
- [Edetic Acid results in decreased xenobiotic metabolic process] which results in increased acetylation of 4-Aminobenzoic Acid, in Bodily Secretions (PMID 26034680)
